EC 4.2.1.10: 3-dehydroquinate dehydratase (BRENDA) (part 2 of 7)
Reaction: 3-dehydroquinate = 3-dehydroshikimate + H2O

Substrates and products:
- active-site binding of 3-dehydroshikimate, catalytic loop in the MtDHQase-1 structure, comparison with the incomplete structure of apo-MtDHQase, PDB code 2DHQ, overview; Mycobacterium tuberculosis, Mycobacterium tuberculosis H37Rv [Dias 2011]
- functionality of a surface loop that closes over the active site following substrate binding, both direct and indirect mechanisms of involvement of the loop in substrate binding exist, overview. To establish a direct interaction with the substrate, closure of the loop necessitates a conformational change of a key active site arginine, which in turn positions the substrate productively. Loop closure induces a conformational change in Arg213. Specifically the side chain of Gln236, may be critical for inducing the change in the conformation of Arg213; Salmonella enterica [Light 2011a]
- the enzyme also shows shikimate dehydrogenase activity, EC 1.1.1.25; Nicotiana tabacum [Ding 2007]
- the intermediate state structures reveal a reaction state-dependent behavior of His143 in which the residue adopts a conformation proximal to the site of catalytic dehydration only when the leaving group is present. His143 is likely to assume differing catalytic roles in each of its observed conformations. One conformation of His143 positions the residue for the formation/hydrolysis of the covalent Schiff base intermediates, whereas the other conformation positions the residue for a role in the catalytic dehydration event, role of His143 in type I DHQD-catalyzed reaction, reaction mechanism, overview; Clostridioides difficile, Salmonella enterica, Clostridioides difficile 630, Salmonella enterica LT2 [Light 2011b]
- (2R)-2-(4-methoxybenzyl)-3-dehydroquinic acid -> ?; Mycobacterium tuberculosis, Helicobacter pylori [Coderch 2014]
- (2R)-2-methyl-3-dehydroquinic acid -> ? (compound is a reversible competive inhibitor of type 1 enzymes and a weak substrate of type 2 enzymes); Mycobacterium tuberculosis [Maneiro 2014]
- 3-dehydroquinate -> 3-dehydroshikimate; Staphylococcus aureus [Nichols 2004]
- 3-dehydroquinate -> 3-dehydroshikimate + H2O; Physcomitrium patens, Camellia sinensis, Escherichia coli, Escherichia coli AB2848/pKD201, Aspergillus nidulans, Aspergillus nidulans WA53, Helicobacter pylori, Salmonella enterica subsp. enterica serovar Typhi, Streptomyces coelicolor, Pisum sativum, Amycolatopsis methanolica, Mycobacterium tuberculosis, Mycobacterium tuberculosis H37Rv, Salmonella enterica subsp. enterica serovar Typhimurium, Spirogyra varians, Pseudomonas aeruginosa, Pseudomonas aeruginosa DSM, Xylella fastidiosa, Arthrobacter crystallopoietes, Micromonospora lupini, Streptomyces acidiscabies, Thermomonospora curvata, Lancefieldella rimae, Bacillus subtilis, Geobacillus sp. Y4.1MC1, Alicyclobacillus acidocaldarius, Butyrivibrio crossotus, Halanaerobium hydrogeniformans, Acetivibrio clariflavus, Natranaerobius thermophilus, Ruminococcus champanellensis, Thermodesulfobium narugense, Pseudomonas putida, Klebsiella pneumoniae, Corynebacterium glutamicum, Alcanivorax borkumensis, Citrobacter koseri, Klebsiella aerogenes, Gluconobacter oxydans, Psychrobacter sp. PRwf-1, Psychromonas ingrahamii, Ruminococcus champanellensis DSM 18848, Alicyclobacillus acidocaldarius LAA1, Alcanivorax borkumensis SK-2, Bacillus subtilis 168, Xylella fastidiosa 9a5c, Thermodesulfobium narugense DSM 14796, Micromonospora lupini Lupac 08, Butyrivibrio crossotus DSM 2876, Psychromonas ingrahamii 37, Gluconobacter oxydans 621-H, Citrobacter koseri ATCC BAA-895, Lancefieldella rimae ATCC 49626, Pseudomonas putida DSM 6125, Acetivibrio clariflavus DSM 19732, Klebsiella pneumoniae RYC492, Arthrobacter crystallopoietes BAB-32, Mycobacterium tuberculosis KZN 1435, Thermomonospora curvata DSM 43183, Natranaerobius thermophilus DSM 18059, Corynebacterium glutamicum DSM 20300, Klebsiella aerogenes DSM 30053, Enterococcus faecalis, Enterococcus faecalis ATCC 700802, Eucalyptus camaldulensis [Polley 1978, Saijo 1979, Chaudhuri 1986, Chaudhuri 1987, da Silva 1986, Bottomley 1996, Moore 1993, White 1990, Moore 1992, Deka 1994, Kleanthous 1992, Euverink 1992, Kwak 2001, Lee 2002, Evans 2002, Roszak 2002, Sanchez-Sixto 2005, Le Sann 2004, Han 2009, Blomberg 2009, Reiling 2014, Liu 2015, Maneiro 2014, Petersen 2015, Cheung 2014]
- 3-dehydroquinate -> 3-dehydroshikimate + H2O; further papers [Tahara 2020]
- 3-dehydroquinate <=> 3-dehydroshikimate + H2O; Helicobacter pylori, Mycobacterium tuberculosis, Mycobacterium tuberculosis H37Rv [Prazeres 2009, Prazeres 2010]
- 5-dehydroquinate -> dehydroshikimate + H2O; Escherichia coli, Cyberlindnera jadinii, Saccharomyces cerevisiae, Neurospora crassa, Meyerozyma guilliermondii, Rhodotorula toruloides, Rhodotorula mucilaginosa, Ogataea henricii, Cyberlindnera fabianii, Wickerhamomyces anomalus, Lodderomyces elongisporus, Saccharomycopsis lipolytica, Rhodotorula sphaerocarpa, Mycobacterium tuberculosis, Mycobacterium tuberculosis ATCC 25618 [Mitsuhashi 1954, Bode 1981, Catchside 1985, Howard 2015]
- 5-dehydroquinate -> dehydroshikimate + H2O (product: 5-dehydroshikimate); Neurospora crassa [Jacobson 1972]

Cofactors:
- NAD+; Nicotiana tabacum, Helicobacter pylori [Ding 2007, Liu 2008]
- NADH; Nicotiana tabacum [Ding 2007]

Metals and ions:
- KCl (facilitates mDQD enzyme purification/solubilization by detergents n-dodecyl-beta-D-maltoside and n-octyl-beta-D-glucoside as a chaotropic agent); Gluconobacter oxydans [Shinagawa 2010]
- Mg2+ (required); Spinacia oleracea [Schmidt 1991]

Inhibitors (-):
- Ki-values for (1S,3R,4R,5E)-1,3,4-trihydroxy-5-(methylimino)cyclohexanecarboxylic acid and (1S,3R,4R)-1,3,4-trihydroxy-5-methylenecyclohexanecarboxylic acid are above 25 mM; Salmonella enterica subsp. enterica serovar Typhimurium [Le Sann 2004]
- RNA interference of NtDHD/SHD-1 strongly inhibits DHD/SHD activity in transgenic tobacco plants; Nicotiana tabacum [Ding 2007]
- active-site binding of inhibitors, structure, overview; Mycobacterium tuberculosis [Dias 2011]
- binding mechanism of (2R)-2-benzyl-3-dehydroquinic acids, molecular dynamics simulations, overview; Helicobacter pylori, Mycobacterium tuberculosis [Peon 2010]
- development of a range of ene-yne-based inhibitors, active site docking study using enzyme structure PDB ID 1GU1, overview; Streptomyces coelicolor [Tran 2011]
- development of a range of ene-yne-based inhibitors, active site docking study using enzyme structure PDB ID 2WKS, overview; Helicobacter pylori [Tran 2011]
- development of a range of ene-yne-based inhibitors, overview; Mycobacterium tuberculosis [Tran 2011]
- inhibitor design and synthesis, binding structure and inhibition mechanism, overview; Helicobacter pylori, Mycobacterium tuberculosis, Streptomyces coelicolor [Paz 2011]
- nanomolar competitive inhibitors; Mycobacterium tuberculosis, Streptomyces coelicolor [Prazeres 2007]
- the in silico design, synthesis, and biological evaluation of ten potent type II dehydroquinase inhibitors are described. These compounds contain an anhydroquinate core, incorporated as a mimic of the enolate reaction intermediate. This substructure is attached by a variety of linking units to a terminal phenyl group that binds in an adjacent pocket. Inhibitors are synthesised from (-)-quinic acid using palladium-catalysed Stille and carboamidation chemistry. Several inhibitors exhibited nanomolar inhibition constants; Mycobacterium tuberculosis, Streptomyces coelicolor [Payne 2007]
- (1R,2R,4S,5R)-1,4,5-trihydroxy-2-(4-methoxybenzyl)-3-oxocyclohexanecarboxylic acid; Helicobacter pylori, Mycobacterium tuberculosis [Prazeres 2009]
- (1R,2R,4S,5R)-1,4,5-trihydroxy-2-(4-methylbenzyl)-3-oxocyclohexanecarboxylic acid; Helicobacter pylori, Mycobacterium tuberculosis [Prazeres 2009]
- (1R,2R,4S,5R)-1,4,5-trihydroxy-2-[2-[3-(hydroxymethyl)phenyl]pyridin-4-yl]-3-oxocyclohexane-1-carboxylic acid; Mycobacterium tuberculosis [Miranda 2021]
- (1R,2R,4S,5R)-1,4,5-trihydroxy-3-oxo-2-(4-[5-[(2R)-pyrrolidin-2-yl]-1H-1,2,4-triazol-3-yl]phenyl)cyclohexane-1-carboxylic acid; Mycobacterium tuberculosis [Miranda 2021]
- (1R,2R,4S,5R)-1,4,5-trihydroxy-3-oxo-2-(prop-2-en-1-yl)cyclohexanecarboxylic acid; Helicobacter pylori, Mycobacterium tuberculosis [Prazeres 2009]
- (1R,2R,4S,5R)-1,4,5-trihydroxy-3-oxo-2-[3-(piperazin-1-yl)quinolin-7-yl]cyclohexane-1-carboxylic acid; Mycobacterium tuberculosis [Miranda 2021]
- (1R,2R,4S,5R)-1,4,5-trihydroxy-3-oxo-2-[5-[(1R)-1,2,3,4-tetrahydroisoquinolin-1-yl]pyridin-3-yl]cyclohexane-1-carboxylic acid; Mycobacterium tuberculosis [Miranda 2021]
- (1R,2R,4S,5R)-1,4,5-trihydroxy-3-oxo-2-propylcyclohexanecarboxylic acid; Helicobacter pylori, Mycobacterium tuberculosis [Prazeres 2009]
- (1R,2R,4S,5R)-2-(1-benzothiophen-5-yl)-1,4,5-trihydroxy-3-oxocyclohexanecarboxylic acid; Helicobacter pylori, Mycobacterium tuberculosis [Prazeres 2009]
- (1R,2R,4S,5R)-2-(2,5-dioxo-2,3,4,5-tetrahydro-1H-1,4-benzodiazepin-7-yl)-1,4,5-trihydroxy-3-oxocyclohexane-1-carboxylic acid; Mycobacterium tuberculosis [Miranda 2021]
- (1R,2R,4S,5R)-2-[difluoro(pentafluorophenyl)methyl]-1,4,5-trihydroxy-3-oxocyclohexanecarboxylic acid; Helicobacter pylori, Mycobacterium tuberculosis [Prazeres 2009]
- (1R,2R,4S,5R)-2-benzyl-1,4,5-trihydroxy-3-oxocyclohexanecarboxylic acid; Helicobacter pylori, Mycobacterium tuberculosis [Prazeres 2009]
- (1R,2S,4S,5R)-1,4,5-trihydroxy-2-(4-methoxybenzyl)-3-oxocyclohexanecarboxylic acid; Helicobacter pylori, Mycobacterium tuberculosis [Prazeres 2009]
- (1R,2S,4S,5R)-1,4,5-trihydroxy-2-(4-methylbenzyl)-3-oxocyclohexanecarboxylic acid; Helicobacter pylori, Mycobacterium tuberculosis [Prazeres 2009]
- (1R,2S,4S,5R)-1,4,5-trihydroxy-3-oxo-2-(prop-2-en-1-yl)cyclohexanecarboxylic acid; Helicobacter pylori, Mycobacterium tuberculosis [Prazeres 2009]
- (1R,2S,4S,5R)-2-(1-benzothiophen-5-yl)-1,4,5-trihydroxy-3-oxocyclohexanecarboxylic acid; Helicobacter pylori, Mycobacterium tuberculosis [Prazeres 2009]
- (1R,2S,4S,5R)-2-[difluoro(pentafluorophenyl)methyl]-1,4,5-trihydroxy-3-oxocyclohexanecarboxylic acid; Helicobacter pylori, Mycobacterium tuberculosis [Prazeres 2009]
- (1R,2S,4S,5R)-2-benzyl-1,4,5-trihydroxy-3-oxocyclohexanecarboxylic acid; Helicobacter pylori, Mycobacterium tuberculosis [Prazeres 2009]
- (1R,3R,4R)-1,3,4-trihydroxy-5-(3,5-difluoro)phenylcyclohex-5-en-1-carboxylic acid; Mycobacterium tuberculosis [Sanchez-Sixto 2005]
- (1R,3R,4R)-1,3,4-trihydroxy-5-(3-carboxylic)phenylcyclohex-5-en-1-carboxylic acid; Mycobacterium tuberculosis [Sanchez-Sixto 2005]
- (1R,3R,4R)-1,3,4-trihydroxy-5-(3-fluoro)phenylcyclo-hex-5-en-1-carboxylic acid; Mycobacterium tuberculosis [Sanchez-Sixto 2005]
- (1R,3R,4R)-1,3,4-trihydroxy-5-(3-hydroxy)phenylcyclohex-5-en-1-carboxylic acid; Mycobacterium tuberculosis [Sanchez-Sixto 2005]
- (1R,3R,4R)-1,3,4-trihydroxy-5-(3-nitro)phenylcyclohex-5-en-1-carboxylic acid; Mycobacterium tuberculosis [Sanchez-Sixto 2005]
- (1R,3R,4R)-1,3,4-trihydroxy-5-(3-trifluoromethyl)phenylcyclohex-5-en-1-carboxylic acid; Mycobacterium tuberculosis [Sanchez-Sixto 2005]
- (1R,3R,4R)-1,3,4-trihydroxy-5-(4-fluoro)phenylcyclo-hex-5-en-1-carboxylic acid; Mycobacterium tuberculosis [Sanchez-Sixto 2005]
- (1R,3R,4R)-1,3,4-trihydroxy-5-(4-trifluoromethyl)phenylcyclohex-5-en-1-carboxylic acid; Mycobacterium tuberculosis [Sanchez-Sixto 2005]
- (1R,3R,4R)-1,3,4-trihydroxy-5-(furan-3-yl)phenylcyclohex-5-en-1-carboxylic acid; Mycobacterium tuberculosis [Sanchez-Sixto 2005]
- (1R,3R,4R)-1,3,4-trihydroxy-5-(pyridine-3-yl)cyclohex-5-en-1-carboxylic acid; Mycobacterium tuberculosis [Sanchez-Sixto 2005]
- (1R,3R,4R)-1,3,4-trihydroxy-5-(thiophen-3-yl)phenyl-cyclohex-5-en-1-carboxylic acid; Mycobacterium tuberculosis [Sanchez-Sixto 2005]
- (1R,3R,4R)-1,3,4-trihydroxy-5-phenylcyclohex-5-en-1-carboxylic acid; Mycobacterium tuberculosis [Sanchez-Sixto 2005]
- (1R,4R,5R)-1,4,5-trihydroxy-2-cyclohexene-1-carboxylic acid; Helicobacter pylori [Sanchez-Sixto 2008]
- (1R,4R,5R)-1,4,5-trihydroxy-3-(1-phenyl-1H-1,2,3-triazol-4-yl)cyclohex-2-ene-1-carboxylic acid (competitive inhibitor); Helicobacter pylori, Mycobacterium tuberculosis, Streptomyces coelicolor [Tran 2010]
- (1R,4R,5R)-1,4,5-trihydroxy-3-(1H-1,2,3-triazol-4-yl)cyclohex-2-en-1-carboxylic acid; Helicobacter pylori [Sanchez-Sixto 2008]
- (1R,4R,5R)-1,4,5-trihydroxy-3-(2-hydroxy)ethylcyclohex-2-ene-1-carboxylic acid; Helicobacter pylori, Mycobacterium tuberculosis [Blanco 2014]
- (1R,4R,5R)-1,4,5-trihydroxy-3-(2-nitrophenyl)cyclohex-2-ene-1-carboxylic acid; Helicobacter pylori [Sanchez-Sixto 2008]
- (1R,4R,5R)-1,4,5-trihydroxy-3-(2-nitrothien-3-yl)cyclohex-2-en-1-carboxylic acid; Helicobacter pylori [Sanchez-Sixto 2008]
- (1R,4R,5R)-1,4,5-trihydroxy-3-(3-bromothien-2-yl)cyclohex-2-en-1-carboxylic acid; Helicobacter pylori [Sanchez-Sixto 2008]
- (1R,4R,5R)-1,4,5-trihydroxy-3-(3-hydroxyphenyl)cyclohex-2-ene-1-carboxylic acid; Helicobacter pylori [Sanchez-Sixto 2008]
- (1R,4R,5R)-1,4,5-trihydroxy-3-(3-nitrophenyl)cyclohex-2-ene-1-carboxylic acid; Helicobacter pylori [Sanchez-Sixto 2008]
- (1R,4R,5R)-1,4,5-trihydroxy-3-(3-nitrophenyl)cyclohex-2-ene-1-carboxylic acid (a competitive inhibitor); Helicobacter pylori, Mycobacterium tuberculosis [Paz 2011]
- (1R,4R,5R)-1,4,5-trihydroxy-3-(3-nitrothien-2-yl)cyclohex-2-en-1-carboxylic acid; Helicobacter pylori [Sanchez-Sixto 2008]
- (1R,4R,5R)-1,4,5-trihydroxy-3-(3-phenoxyphenyl)cyclohex-2-ene-1-carboxylic acid (a competitive inhibitor); Helicobacter pylori, Mycobacterium tuberculosis [Paz 2011]
- (1R,4R,5R)-1,4,5-trihydroxy-3-(3-phenoxyphenyl)cyclohex-2-ene-1-carboxylic acid (competitive inhibitor); Helicobacter pylori [Prazeres 2010]
- (1R,4R,5R)-1,4,5-trihydroxy-3-(4-nitrophenyl)cyclohex-2-ene-1-carboxylic acid; Helicobacter pylori [Sanchez-Sixto 2008]
- (1R,4R,5R)-1,4,5-trihydroxy-3-(phenylethynyl)cyclohex-2-ene-1-carboxylic acid; Helicobacter pylori, Mycobacterium tuberculosis, Streptomyces coelicolor [Tran 2011]
- (1R,4R,5R)-1,4,5-trihydroxy-3-(pyridin-3-ylethynyl)cyclohex-2-ene-1-carboxylic acid; Helicobacter pylori, Mycobacterium tuberculosis, Streptomyces coelicolor [Tran 2011]
- (1R,4R,5R)-1,4,5-trihydroxy-3-(quinolin-3-ylethynyl)cyclohex-2-ene-1-carboxylic acid; Helicobacter pylori, Mycobacterium tuberculosis, Streptomyces coelicolor [Tran 2011]
- (1R,4R,5R)-1,4,5-trihydroxy-3-(thien-2-yl)cyclohex-2-en-1-carboxylic acid; Helicobacter pylori [Sanchez-Sixto 2008]
- (1R,4R,5R)-1,4,5-trihydroxy-3-(thiophen-2-yl)cyclohex-2-ene-1-carboxylic acid (a competitive inhibitor); Helicobacter pylori, Mycobacterium tuberculosis [Paz 2011]
- (1R,4R,5R)-1,4,5-trihydroxy-3-(thiophen-2-yl)cyclohex-2-ene-1-carboxylic acid (competitive inhibitor); Helicobacter pylori [Prazeres 2010]
- (1R,4R,5R)-1,4,5-trihydroxy-3-(thiophen-2-ylethynyl)cyclohex-2-ene-1-carboxylic acid; Helicobacter pylori, Mycobacterium tuberculosis, Streptomyces coelicolor [Tran 2011]
- (1R,4R,5R)-1,4,5-trihydroxy-3-[(1E)-3-phenoxyprop-1-en-1-yl]cyclohex-2-ene-1-carboxylic acid (a competitive inhibitor); Helicobacter pylori, Mycobacterium tuberculosis [Paz 2011]
- (1R,4R,5R)-1,4,5-trihydroxy-3-[(1R)-1-chloro-2-phenylethyl]cyclohex-2-en-1-carboxylic acid; Helicobacter pylori, Mycobacterium tuberculosis [Blanco 2014]
- (1R,4R,5R)-1,4,5-trihydroxy-3-[(1R)-1-hydroxy-2-phenylethyl]cyclohex-2-en-1-carboxylic acid; Helicobacter pylori, Mycobacterium tuberculosis [Blanco 2014]
- (1R,4R,5R)-1,4,5-trihydroxy-3-[(1S)-1-chloro-2-phenylethyl]cyclohex-2-en-1-carboxylic acid; Helicobacter pylori, Mycobacterium tuberculosis [Blanco 2014]
- (1R,4R,5R)-1,4,5-trihydroxy-3-[(1S)-1-hydroxy-2-phenylethyl]cyclohex-2-en-1-carboxylic acid; Helicobacter pylori, Mycobacterium tuberculosis [Blanco 2014]
- (1R,4R,5R)-1,4,5-trihydroxy-3-[(3-nitrophenyl)ethynyl]cyclohex-2-ene-1-carboxylic acid; Helicobacter pylori, Mycobacterium tuberculosis, Streptomyces coelicolor [Tran 2011]
- (1R,4R,5R)-1,4,5-trihydroxy-3-[1-(2-hydroxyphenyl)-1H-1,2,3-triazol-4-yl]cyclohex-2-ene-1-carboxylic acid (competitive inhibitor); Helicobacter pylori, Mycobacterium tuberculosis, Streptomyces coelicolor [Tran 2010]
- (1R,4R,5R)-1,4,5-trihydroxy-3-[1-(3-nitrophenyl)-1H-1,2,3-triazol-4-yl]cyclohex-2-ene-1-carboxylic acid (competitive inhibitor); Helicobacter pylori, Mycobacterium tuberculosis, Streptomyces coelicolor [Tran 2010]
- (1R,4R,5R)-1,4,5-trihydroxy-3-[1-(pyridin-3-yl)-1H-1,2,3-triazol-4-yl]cyclohex-2-ene-1-carboxylic acid (competitive inhibitor); Helicobacter pylori, Mycobacterium tuberculosis, Streptomyces coelicolor [Tran 2010]
- (1R,4R,5R)-1,4,5-trihydroxy-3-[1-(thiophen-2-ylmethyl)-1H-1,2,3-triazol-4-yl]cyclohex-2-ene-1-carboxylic acid (competitive inhibitor); Helicobacter pylori, Mycobacterium tuberculosis, Streptomyces coelicolor [Tran 2010]
- (1R,4R,5R)-1,4,5-trihydroxy-3-[3-(phenylsulfanyl)phenyl]cyclohex-2-ene-1-carboxylic acid (a competitive inhibitor); Helicobacter pylori, Mycobacterium tuberculosis [Paz 2011]
- (1R,4R,5R)-1,4,5-trihydroxy-3-[3-(trifluoromethyl)phenyl]cyclohex-2-ene-1-carboxylic acid; Helicobacter pylori [Sanchez-Sixto 2008]
- (1R,4R,5R)-1,4,5-trihydroxy-3-[3-phenoxy-prop-(E)-enyl]-cyclohex-2-enecarboxylic acid; Mycobacterium tuberculosis [Dias 2011]
- (1R,4R,5R)-1,4,5-trihydroxy-3-[4-(trifluoromethyl)phenyl]cyclohex-2-ene-1-carboxylic acid; Helicobacter pylori [Sanchez-Sixto 2008]
- (1R,4R,5R)-1,4,5-trihydroxy-3-[[3-(trifluoromethyl)phenyl]ethynyl]cyclohex-2-ene-1-carboxylic acid; Helicobacter pylori, Mycobacterium tuberculosis, Streptomyces coelicolor [Tran 2011]
- (1R,4R,5R)-1,4,5-trihydroxy-3-hydroxymethylcyclohex-2-en-1-carboxylic acid; Helicobacter pylori, Mycobacterium tuberculosis [Blanco 2014]
- (1R,4R,5R)-1,4,5-trihydroxy-3-naphthalen-2-ylcyclohex-2-ene-1-carboxylic acid; Helicobacter pylori [Sanchez-Sixto 2008]
- (1R,4R,5R)-1,4,5-trihydroxy-3-phenylcyclohex-2-ene-1-carboxylic acid; Helicobacter pylori [Sanchez-Sixto 2008]
- (1R,4R,5R)-1,4,5-trihydroxy-3-pyridin-3-ylcyclohex-2-ene-1-carboxylic acid; Helicobacter pylori [Sanchez-Sixto 2008]
- (1R,4R,5R)-1,4,5-trihydroxy-3-thiophen-3-ylcyclohex-2-ene-1-carboxylic acid; Helicobacter pylori [Sanchez-Sixto 2008]
- (1R,4R,5R)-1,4,5-trihydroxycyclohex-2-ene-1-carboxylic acid; Aspergillus nidulans, Mycobacterium tuberculosis, Salmonella enterica subsp. enterica serovar Typhimurium, Streptomyces coelicolor [Le Sann 2004]
- (1R,4R,5R)-3-(1,3-benzothiazol-2-ylethynyl)-1,4,5-trihydroxycyclohex-2-ene-1-carboxylic acid; Helicobacter pylori, Mycobacterium tuberculosis, Streptomyces coelicolor [Tran 2011]
- (1R,4R,5R)-3-(1-benzofuran-5-yl)-1,4,5-trihydroxycyclohex-2-ene-1-carboxylic acid; Helicobacter pylori [Sanchez-Sixto 2008]
- (1R,4R,5R)-3-(1-benzofuran-6-yl)-1,4,5-trihydroxycyclohex-2-ene-1-carboxylic acid; Helicobacter pylori [Sanchez-Sixto 2008]
- (1R,4R,5R)-3-(1-benzothiophen-5-yl)-1,4,5-trihydroxycyclohex-2-ene-1-carboxylic acid; Helicobacter pylori [Sanchez-Sixto 2008]
- (1R,4R,5R)-3-(1-benzothiophen-6-yl)-1,4,5-trihydroxycyclohex-2-ene-1-carboxylic acid; Helicobacter pylori [Sanchez-Sixto 2008]
- (1R,4R,5R)-3-(2-carboxy-vinyl)-1,4,5-trihydroxy-cyclohex-2-enecarboxylic acid; Mycobacterium tuberculosis, Streptomyces coelicolor [Toscano 2007]
- (1R,4R,5R)-3-(3,5-difluorophenyl)-1,4,5-trihydroxycyclohex-2-ene-1-carboxylic acid; Helicobacter pylori [Sanchez-Sixto 2008]
- (1R,4R,5R)-3-(3-carbonitrilethien-2-yl)-1,4,5-trihydroxycyclohex-2-en-1-carboxylic acid; Helicobacter pylori [Sanchez-Sixto 2008]
- (1R,4R,5R)-3-(3-fluorophenyl)-1,4,5-trihydroxycyclohex-2-ene-1-carboxylic acid; Helicobacter pylori [Sanchez-Sixto 2008]
- (1R,4R,5R)-3-(4-fluorophenyl)-1,4,5-trihydroxycyclohex-2-ene-1-carboxylic acid; Helicobacter pylori [Sanchez-Sixto 2008]
- (1R,4R,5R)-3-(furan-2-yl)-1,4,5-trihydroxycyclohex-2-en-1-carboxylic acid; Helicobacter pylori [Sanchez-Sixto 2008]
- (1R,4R,5R)-3-(tert-butylcarbamoyl)-1,4,5-trihydroxycyclohex-2-enecarboxylic acid; Mycobacterium tuberculosis, Streptomyces coelicolor [Toscano 2007, Dias 2011]
- (1R,4R,5R)-3-[(4-fluorophenyl)ethynyl]-1,4,5-trihydroxycyclohex-2-ene-1-carboxylic acid; Helicobacter pylori, Mycobacterium tuberculosis, Streptomyces coelicolor [Tran 2011]
- (1R,4R,5R)-3-[1-(4-fluorophenyl)-1H-1,2,3-triazol-4-yl]-1,4,5-trihydroxycyclohex-2-ene-1-carboxylic acid (competitive inhibitor); Helicobacter pylori, Mycobacterium tuberculosis, Streptomyces coelicolor [Tran 2010]
- (1R,4R,5R)-3-[1-(furan-2-ylmethyl)-1H-1,2,3-triazol-4-yl]-1,4,5-trihydroxycyclohex-2-ene-1-carboxylic acid (competitive inhibitor); Helicobacter pylori, Mycobacterium tuberculosis, Streptomyces coelicolor [Tran 2010]
- (1R,4R,5R)-3-furan-3-yl-1,4,5-trihydroxycyclohex-2-ene-1-carboxylic acid; Helicobacter pylori [Sanchez-Sixto 2008]
- (1R,4S,5R)-1,3,4,5-tetrahydroxycyclohex-2-ene-1-carboxylate; Helicobacter pylori [Prazeres 2010]
- (1R,4S,5R)-1,4,5-trihydroxy-3-(naphthalen-2-ylmethoxy)cyclohex-2-ene-1-carboxylic acid (competitive inhibitor); Helicobacter pylori, Mycobacterium tuberculosis [Blanco 2014]
- (1R,4S,5R)-1,4,5-trihydroxy-3-[(1E)-3-phenoxyprop-1-en-1-yl]cyclohex-2-ene-1-carboxylic acid; Mycobacterium tuberculosis [Dias 2011]
- (1R,4S,5R)-1,4,5-trihydroxy-3-[(5-methyl-1-benzothiophen-2-yl)methoxy]cyclohex-2-ene-1-carboxylic acid (competitive inhibitor); Helicobacter pylori, Mycobacterium tuberculosis [Blanco 2014]
- (1R,4S,5R)-3,3-difluoro-1,4,5-trihydroxycyclohexane-1-carboxylic acid; Salmonella enterica subsp. enterica serovar Typhi [Frederickson 2004]
- (1R,4S,5R)-3,3-difluoro-1,4,5-trihydroxycyclohexane-1-carboxylic acid (inhibitor is selective for the type II dehydroquinase over the type I dehydroquinase); Mycobacterium tuberculosis, Streptomyces coelicolor [Frederickson 2004]
- (1R,4S,5R)-3-(1-benzothiophen-2-ylmethoxy)-1,4,5-trihydroxycyclohex-2-ene-1-carboxylic acid (a competitive inhibitor); Helicobacter pylori, Mycobacterium tuberculosis [Paz 2011]
- (1R,4S,5R)-3-(1-benzothiophen-2-ylmethoxy)-1,4,5-trihydroxycyclohex-2-ene-1-carboxylic acid (competitive inhibitor); Helicobacter pylori, Mycobacterium tuberculosis [Blanco 2014]
- (1R,4S,5R)-3-fluoro-1,4,5-trihydroxy-2-cyclohexene-1-carboxylic acid; Salmonella enterica subsp. enterica serovar Typhi [Frederickson 2004]
- (1R,4S,5R)-3-fluoro-1,4,5-trihydroxy-2-cyclohexene-1-carboxylic acid (inhibitor is selective for the type II dehydroquinase over the type I dehydroquinase); Mycobacterium tuberculosis, Streptomyces coelicolor [Frederickson 2004]
- (1S,3R,4R)-1,3,4-trihydroxy-5-cyclohexene-1-carboxylic acid; Streptomyces coelicolor [Toscano 2003]
- (1S,3R,4R)-1,3,4-trihydroxy-5-methylenecyclohexanecarboxylic acid; Aspergillus nidulans, Mycobacterium tuberculosis, Streptomyces coelicolor [Le Sann 2004]
- (1S,3R,4R)-1,3,4-trihydroxycyclohexanecarboxylic acid; Aspergillus nidulans, Mycobacterium tuberculosis, Salmonella enterica subsp. enterica serovar Typhimurium, Streptomyces coelicolor [Le Sann 2004]
- (1S,3R,4R,5E)-1,3,4-trihydroxy-5-(methylimino)cyclohexanecarboxylic acid; Aspergillus nidulans, Mycobacterium tuberculosis, Streptomyces coelicolor [Le Sann 2004]
- (1S,4R,5R)-3-(3-benzoylphenyl)-1,4,5-trihydroxycyclohex-2-enecarboxylic acid; Mycobacterium tuberculosis [Dias 2011]
- (2R)-2-methyl-3-dehydroquinic acid (compound is a reversible competive inhibitor of type 1 enzymes and a weak substrate of type 2 enzymes); Salmonella enterica subsp. enterica serovar Typhi [Maneiro 2014]
- (2R)-2-p-methoxybenzyl-3-dehydroquinic acid (a reversible, competitive inhibitor of DHQ2); Helicobacter pylori [Peon 2010]
- (2R)-2-p-methoxybenzyl-3-dehydroquinic acid (a reversible, competitive inhibitor of DHQ2, pH not specified in the publication, temperature not specified in the publication); Mycobacterium tuberculosis [Peon 2010]
- (2R)-2-p-methylbenzyl-3-dehydroquinic acid (a reversible, competitive inhibitor of DHQ2); Helicobacter pylori [Peon 2010]
- (2R)-2-p-methylbenzyl-3-dehydroquinic acid (a reversible, competitive inhibitor of DHQ2, pH not specified in the publication, temperature not specified in the publication); Mycobacterium tuberculosis [Peon 2010]
- (2R)-2-pentafluoro-benzyl-3-dehydroquinic acid (a reversible, competitive inhibitor of DHQ2); Helicobacter pylori [Peon 2010]
- (2R)-2-pentafluoro-benzyl-3-dehydroquinic acid (a reversible, competitive inhibitor of DHQ2, pH not specified in the publication, temperature not specified in the publication); Mycobacterium tuberculosis [Peon 2010]

References:
[Mitsuhashi 1954] Mitsuhashi, S.; Davis, B.D. Aromatic biosynthesis. XII. Conversion of 5-dehydroquinic acid to 5-dehydroshikimic acid by 5-dehydroquinase (1954), Biochim. Biophys. Acta, 15, 54-61.
[Jacobson 1972] Jacobson, J.W.; Hart, B.A.; Doy, C.H.; Giles, N.H. Purification and stability of the multienzyme complex encoded in the arom gene cluster of Neurospora crassa (1972), Biochim. Biophys. Acta, 289, 1-12.
[Polley 1978] Polley, L.D. Purification and characterization of 3-dehydroquinate hydrolase and shikmate oxidoreductase. Evidence for a bifunctional enzyme (1978), Biochim. Biophys. Acta, 526, 259-266.
[Saijo 1979] Saijo, R.; Takeo, T. Some properties of the initial four enzymes involved in shikimic acid biosynthesis in tea plant (1979), Agric. Biol. Chem., 43, 1427-1432.
[Bode 1981] Bode, R.; Birnbaum, D. Aggregation und Trennbarkeit der Enzyme des Shikimat-Pathway bei Hefen (1981), Z. Allg. Mikrobiol., 21, 417-422.
[Catchside 1985] Catchside, D.E.A.; Storer, P.J.; Klein, B. Cloning of the ARO cluster gene of Neurospora crassa and its expression in Escherichia coli (1985), Mol. Gen. Genet., 199, 446-451.
[Chaudhuri 1986] Chaudhuri, S.; Lambert, J.M.; McColl, L.A.; Coggins, J.R. Purification and characterization of 3-dehydroquinase from Escherichia coli (1986), Biochem. J., 239, 699-704.
[Chaudhuri 1987] Chaudhuri, S.; Duncan, K.; Coggins, J.R. 3-Dehydroquinate dehydratase from Escherichia coli (1987), Methods Enzymol., 142, 320-324.
[da Silva 1986] da Silva, A.J.F.; Whittington, H.; Clements, J.; Roberts, C.; Hawkins, A.R Sequence analysis and transformation by the catabolic 3-dehydroquinase (QUTE) gene from Aspergillus nidulans (1986), Biochem. J., 240, 481-488.
[Bottomley 1996] Bottomley, J.R.; Clayton, C.L.; Chalk, P.A.; Kleanthous, C. Cloning, sequencing, expression, purification and preliminary characterization of a type II dehydroquinase from Helicobacter pylori (1996), Biochem. J., 319, 559-565.
[Moore 1993] Moore, J.D.; Hawkins, A.R.; Charles, I.G.; Deka, R.; Coggins, J.R.; Cooper, A.; Kelly, S.M.; Price, N.C. Characterization of the type I dehydroquinase from Salmonella typhi (1993), Biochem. J., 295, 277-285.
[White 1990] White, P.J.; Young, J.; Hunter, I.S.; Nimmo, H.G.; Coggins, J.R. The purification and characterization of 3-dehydroquinase from Streptomyces coelicolor (1990), Biochem. J., 265, 735-738.
[Moore 1992] Moore, J.D.; Lamb, H.K.; Garbe, T.; Servos, S.; Dougan, G.; Charles, I.G.; Hawkins, A.R. Inducible overproduction of the Aspergillus nidulans pentafunctional AROM protein and the type-I and -II 3-dehydroquinase from Salmonella typhi and Mycobacterium tuberculosis (1992), Biochem. J., 287, 173-181.
[Deka 1994] Deka, R.K.; Anton, I.A.; Dunbar, B.; Coggins, J.R. The characterisation of the shikimate pathway enzyme dehydroquinase from Pisum sativum (1994), FEBS Lett., 349, 397-402.
[Kleanthous 1992] Kleanthous, C.; Deka, R.; Davis, K.; Kelly, S.M.; Cooper, A.; Harding, S.E.; Price, N.C.; Hawkins, A.R.; Coggins, J.R. A comparison of the enzymological and biophysical properties of two distinct classes of dehydroquinase enzymes (1992), Biochem. J., 282, 687-695.
[Euverink 1992] Euverink, G.J.W.; Hessels, G.I.; Vrijbloed, J.W.; Coggins, J.R.; Dijkhuizen, L. Purification and characterization of a dual function 3-dehydroquinate dehydratase from Amycolatopsis methanolica (1992), J. Gen. Microbiol., 138, 2449-2457.
[Schmidt 1991] Schmidt, C.L.; Grundemann, D.; Groth, G.; Muler, B.; Hennig, H.; Schultz, G. Shikimate pathway in non-photosynthetic tissues. Identification of common enzymes and partial purification of dehydroquinate hydrolase-shikimate oxidoreductase and chorismate mutase from roots (1991), J. Plant Physiol., 138, 51-56.
[Kwak 2001] Kwak, J.E.; Lee, J.Y.; Han, B.W.; Moon, J.J.; Sohn, S.H.; Suh, S.W. Crystallization and preliminary X-ray crystallographic analysis of type II dehydroquinase from Helicobacter pylori (2001), Acta Crystallogr. Sect. D, 57, 279-280.
[Lee 2002] Lee, W.H.; Perles, L.A.; Nagem, R.A.; Shrive, A.K.; Hawkins, A.; Sawyer, L.; Polikarpov, I. Comparison of different crystal forms of 3-dehydroquinase from Salmonella typhi and its implication for the enzyme activity (2002), Acta Crystallogr. Sect. D, 58, 798-804.
[Evans 2002] Evans, L.D.B.; Roszak, A.W.; Noble, L.J.; Robinson, D.A.; Chalk, P.A.; Matthews, J.L.; Coggins, J.R.; Price, N.C.; Lapthorn, A.J. Specificity of substrate recognition by type II dehydroquinases as revealed by binding of polyanions (2002), FEBS Lett., 530, 24-30.
[Toscano 2003] Toscano, M.D.; Frederickson, M.; Evans, D.P.; Coggins, J.R.; Abell, C.; Gonzalez-Bello, C. Design, synthesis and evaluation of bifunctional inhibitors of type II dehydroquinase (2003), Org. Biomol. Chem., 1, 2075-2083.
[Roszak 2002] Roszak, A.W.; Robinson, D.A.; Krell, T.; Hunter, I.S.; Fredrickson, M.; Abell, C.; Coggins, J.R.; Lapthorn, A.J. The structure and mechanism of the type II dehydroquinase from Streptomyces coelicolor (2002), Structure, 10, 493-503.
[Sanchez-Sixto 2005] Sanchez-Sixto, C.; Prazeres, V.F.; Castedo, L.; Lamb, H.; Hawkins, A.R.; Gonzalez-Bello, C. Structure-based design, synthesis, and biological evaluation of inhibitors of Mycobacterium tuberculosis type II dehydroquinase (2005), J. Med. Chem., 48, 4871-4881.
[Le Sann 2004] Le Sann, C.; Gower, M.A.; Abell, A.D. Inhibitors of types I and II dehydroquinase (2004), Mini Rev. Med. Chem., 4, 747-756.
[Frederickson 2004] Frederickson, M.; Roszak, A.W.; Coggins, J.R.; Lapthorn, A.J.; Abell, C. (1R,4S,5R)-3-Fluoro-1,4,5-trihydroxy-2-cyclohexene-1-carboxylic acid: the fluoro analogue of the enolate intermediate in the reaction catalyzed by type II dehydroquinases (2004), Org. Biomol. Chem., 2, 1592-1596.
[Nichols 2004] Nichols, C.E.; Lockyer, M.; Hawkins, A.R.; Stammers, D.K. Crystal structures of Staphylococcus aureus type I dehydroquinase from enzyme turnover experiments (2004), Proteins, 56, 625-628.
[Toscano 2007] Toscano, M.D.; Payne, R.J.; Chiba, A.; Kerbarh, O.; Abell, C. Nanomolar inhibition of type II dehydroquinase based on the enolate reaction mechanism (2007), ChemMedChem, 2, 101-112.
[Payne 2007] Payne, R.J.; Peyrot, F.; Kerbarh, O.; Abell, A.D.; Abell, C. Rational design, synthesis, and evaluation of nanomolar type II dehydroquinase inhibitors (2007), ChemMedChem, 2, 1015-1029.
[Prazeres 2007] Prazeres, V.F.; Sanchez-Sixto, C.; Castedo, L.; Lamb, H.; Hawkins, A.R.; Riboldi-Tunnicliffe, A.; Coggins, J.R.; Lapthorn, A.J.; Gonzalez-Bello, C. Nanomolar competitive inhibitors of Mycobacterium tuberculosis and Streptomyces coelicolor type II dehydroquinase (2007), ChemMedChem, 2, 194-207.
[Ding 2007] Ding, L.; Hofius, D.; Hajirezaei, M.R.; Fernie, A.R.; Boernke, F.; Sonnewald, U. Functional analysis of the essential bifunctional tobacco enzyme 3-dehydroquinate dehydratase/shikimate dehydrogenase in transgenic tobacco plants (2007), J. Exp. Bot., 58, 2053-2067.
[Liu 2008] Liu, J.S.; Cheng, W.C.; Wang, H.J.; Chen, Y.C.; Wang, W.C. Structure-based inhibitor discovery of Helicobacter pylori dehydroquinate synthase (2008), Biochem. Biophys. Res. Commun., 373, 1-7.
[Sanchez-Sixto 2008] Sanchez-Sixto, C.; Prazeres, V.F.; Castedo, L.; Suh, S.W.; Lamb, H.; Hawkins, A.R.; Canada, F.J.; Jimenez-Barbero, J.; Gonzalez-Bello, C. Competitive inhibitors of Helicobacter pylori type II dehydroquinase: synthesis, biological evaluation, and NMR studies (2008), ChemMedChem, 3, 756-770.
[Han 2009] Han, J.; Lee, K.; Yoon, M.; Kang, S.; Kim, G. Cold stress regulation of a bi-functional 3-dehydroquinate dehydratase/shikimate dehydrogenase (DHQ/SDH)-like gene in the freshwater green alga Spirogyra varians (2009), Botanica Marina, 52, 178-185.
[Prazeres 2009] Prazeres, V.; Castedo, L.; Lamb, H.; Hawkins, A.; González-Bello, C. 2-Substituted-3-dehydroquinic acids as potent competitive inhibitors of type II dehydroquinase (2009), ChemMedChem, 4, 1980-1984.
[Blomberg 2009] Blomberg, L.; Mangold, M.; Mitchell, J.; Blumberger, J. Theoretical study of the reaction mechanism of Streptomyces coelicolor type II dehydroquinase (2009), J. Chem. Theory Comput., 5, 1284-1294.
[Prazeres 2010] Prazeres, V.F.; Tizon, L.; Otero, J.M.; Guardado-Calvo, P.; Llamas-Saiz, A.L.; van Raaij, M.J.; Castedo, L.; Lamb, H.; Hawkins, A.R.; Gonzalez-Bello, C. Synthesis and biological evaluation of new nanomolar competitive inhibitors of Helicobacter pylori type II dehydroquinase. Structural details of the role of the aromatic moieties with essential residues (2010), J. Med. Chem., 53, 191-200.
[Dias 2011] Dias, M.V.; Snee, W.C.; Bromfield, K.M.; Payne, R.J.; Palaninathan, S.K.; Ciulli, A.; Howard, N.I.; Abell, C.; Sacchettini, J.C.; Blundell, T.L. Structural investigation of inhibitor designs targeting 3-dehydroquinate dehydratase from the shikimate pathway of Mycobacterium tuberculosis (2011), Biochem. J., 436, 729-739.
[Light 2011a] Light, S.H.; Minasov, G.; Shuvalova, L.; Peterson, S.N.; Caffrey, M.; Anderson, W.F.; Lavie, A. A conserved surface loop in type I dehydroquinate dehydratases positions an active site arginine and functions in substrate binding (2011), Biochemistry, 50, 2357-2363.
[Shinagawa 2010] Shinagawa, E.; Adachi, O.; Ano, Y.; Yakushi, T.; Matsushita, K. Purification and characterization of membrane-bound 3-dehydroshikimate dehydratase from Gluconobacter oxydans IFO 3244, a new enzyme catalyzing extracellular protocatechuate formation (2010), Biosci. Biotechnol. Biochem., 74, 1084-1088.
[Peon 2010] Peon, A.; Otero, J.M.; Tizon, L.; Prazeres, V.F.; Llamas-Saiz, A.L.; Fox, G.C.; van Raaij, M.J.; Lamb, H.; Hawkins, A.R.; Gago, F.; Castedo, L.; Gonzalez-Bello, C. Understanding the key factors that control the inhibition of type II dehydroquinase by (2R)-2-benzyl-3-dehydroquinic acids (2010), ChemMedChem, 5, 1726-1733.
[Tran 2011] Tran, A.; Cergol, K.; West, N.; Randall, E.; Britton, W.; Bokhari, S.; Ibrahim, M.; Lapthorn, A.; Payne, R. Synthesis and evaluation of potent ene-yne inhibitors of type II dehydroquinases as tuberculosis drug leads (2011), ChemMedChem, 6, 262-265.
[Paz 2011] Paz, S.; Tizon, L.; Otero, J.; Llamas-Saiz, A.; Fox, G.; Van Raaij, M.; Lamb, H.; Hawkins, A.; Lapthorn, A.; Castedo, L.; Gonzalez-Bello, C. Tetrahydrobenzothiophene derivatives: conformationally restricted inhibitors of type II dehydroquinase (2011), ChemMedChem, 6, 266-272.
[Light 2011b] Light, S.H.; Minasov, G.; Shuvalova, L.; Duban, M.E.; Caffrey, M.; Anderson, W.F.; Lavie, A. Insights into the mechanism of type I dehydroquinate dehydratases from structures of reaction intermediates (2011), J. Biol. Chem., 286, 3531-3539.
[Tran 2010] Tran, A.; Cergol, K.; Britton, W.; Imran Bokhari, S.; Ibrahim, M.; Lapthorn, A.; Payne, R. Rapid assembly of potent type II dehydroquinase inhibitors via 'click' chemistry (2010), MedChemComm, 1, 271-275.
[Coderch 2014] Coderch, C.; Lence, E.; Peon, A.; Lamb, H.; Hawkins, A.R.; Gago, F.; Gonzalez-Bello, C. Mechanistic insight into the reaction catalysed by bacterial type II dehydroquinases (2014), Biochem. J., 458, 547-557.
[Blanco 2014] Blanco, B.; Sedes, A.; Peon, A.; Otero, J.M.; van Raaij, M.J.; Thompson, P.; Hawkins, A.R.; Gonzalez-Bello, C. Exploring the water-binding pocket of the type II dehydroquinase enzyme in the structure-based design of inhibitors (2014), J. Med. Chem., 57, 3494-3510.
[Reiling 2014] Reiling, S.; Kelleher, A.; Matsumoto, M.; Robinson, G.; Asojo, O. Structure of type II dehydroquinase from Pseudomonas aeruginosa (2014), Acta Crystallogr. Sect. F, 70, 1485-1491 .
[Liu 2015] Liu, C.; Liu, Y.; Sun, Q.; Jiang, C.; Liu, S. Unraveling the kinetic diversity of microbial 3-dehydroquinate dehydratases of shikimate pathway (2015), AMB Express, 5, 007 .
[Maneiro 2014] Maneiro, M.; Peon, A.; Lence, E.; Otero, J.M.; Van Raaij, M.J.; Thompson, P.; Hawkins, A.R.; Gonzalez-Bello, C. Insights into substrate binding and catalysis in bacterial type I dehydroquinase (2014), Biochem. J., 462, 415-424 .
[Howard 2015] Howard, N.I.; Dias, M.V.; Peyrot, F.; Chen, L.; Schmidt, M.F.; Blundell, T.L.; Abell, C. Design and structural analysis of aromatic inhibitors of type II dehydroquinase from Mycobacterium tuberculosis (2015), ChemMedChem, 10, 116-133 .
[Petersen 2015] Petersen, G.O.; Saxena, S.; Renuka, J.; Soni, V.; Yogeeswari, P.; Santos, D.S.; Bizarro, C.V.; Sriram, D. Structure-based virtual screening as a tool for the identification of novel inhibitors against Mycobacterium tuberculosis 3-dehydroquinate dehydratase (2015), J. Mol. Graph. Model., 60, 124-131 .
[Cheung 2014] Cheung, V.W.; Xue, B.; Hernandez-Valladares, M.; Go, M.K.; Tung, A.; Aguda, A.H.; Robinson, R.C.; Yew, W.S. Identification of polyketide inhibitors targeting 3-dehydroquinate dehydratase in the shikimate pathway of Enterococcus faecalis (2014), PLoS ONE, 9, e103598 .
[Tahara 2020] Tahara, K.; Nishiguchi, M.; Funke, E.; Miyazawa, S.I.; Miyama, T.; Milkowski, C. Dehydroquinate dehydratase/shikimate dehydrogenases involved in gallate biosynthesis of the aluminum-tolerant tree species Eucalyptus camaldulensis (2020), Planta, 253, 3 .
[Miranda 2021] Miranda, P.H.S.; Lourenco, E.M.G.; Morais, A.M.S.; de Oliveira, P.I.C.; Silverio, P.S.S.N.; Jordao, A.K.; Barbosa, E.G. Molecular modeling of a series of dehydroquinate dehydratase type II inhibitors of Mycobacterium tuberculosis and design of new binders (2021), Mol. Divers., 25, 1-12.